Type: protein
Organism: Homo sapiens

Targets:
1. [this protein] increases the expression of SPRR1B by transcriptional regulation (indirect). PMID 12682075
2. [this protein] increases the expression of SPRR2A by transcriptional regulation (indirect). PMID 10773884
3. [this protein] represses the expression of KRT4 by transcriptional regulation (indirect). PMID 10773884

Regulator: ELF3
Identifier: P78545
Protein name: ETS-related transcription factor Elf-3